Organism: Oryctolagus cuniculus
Source: CORUM
Purification: anti bait coimmunoprecipitation; molecular sieving
Reference: PMID 11254741

Subunits (6):
- PCNA (proliferating cell nuclear antigen): Proliferating cell nuclear antigen
- CDK4 (cyclin dependent kinase 4): Cyclin dependent kinase 4
- TOP1 (DNA topoisomerase I): DNA topoisomerase I
- DHX9 (DExH-box helicase 9): DExH-box helicase 9
- RPA1 (replication protein A1): Replication protein A subunit
- CDKN1A (cyclin dependent kinase inhibitor 1A): Cyclin-dependent kinase inhibitor 1

Complex: PCNA complex
Functions: DNA replication; cell cycle; nucleus
